# Milameline hydrochloride (USAN)
KEGG drug D05035

## Properties
  Formula: C8H14N2O. HCl
  Exact mass: 190.0873
  Mol weight: 190.67

## Efficacy
  Dementia therapeutic agent, Muscarinic acetylcholine receptor partial agonist

## Pathways of the targets
  Neuroactive ligand-receptor interaction (hsa04080)
  Cholinergic synapse (hsa04725)

## Class
  Neuropsychiatric agent
  DG01490  Muscarinic cholinergic receptor agonist

## Classification
  Drug groups > Neuropsychiatric agent > DG01490  Muscarinic cholinergic receptor agonist
  Target-based classification of drugs > G Protein-coupled receptors > Rhodopsin family > Acetylcholine (muscarinic) > CHRM

## Cross-references
  CAS: 139886-04-7
  PubChem: 47206762
  LigandBox: D05035
  J-GLOBAL: J671.182K
